Pathway: isopentenyl diphosphate biosynthesis via DXP pathway
Organism: Synechococcus elongatus (strain ATCC 33912 / PCC 7942 / FACHB-805) (Anacystis nidulans R2)

Class: Isoprenoid biosynthesis

Sub-pathway: isopentenyl diphosphate from 1-deoxy-D-xylulose 5-phosphate
Step 1 of 6: 1-deoxy-D-xylulose 5-phosphate reductoisomerase, gene dxr (Synpcc7942_1513), UniProt Q31N26, EC 1.1.1.267
  1-deoxy-D-xylulose 5-phosphate + NADPH + H(+) => 2-C-methyl-D-erythritol 4-phosphate + NADP(+) [RHEA:13717]
  Cofactors: Mg(2+), Mn(2+)
  Function: Catalyzes the NADPH-dependent rearrangement and reduction of 1-deoxy-D-xylulose-5-phosphate (DXP) to 2-C-methyl-D-erythritol 4-phosphate (MEP).
  Evidence for the pathway: by sequence model
Step 2 of 6: 2-C-methyl-D-erythritol 4-phosphate cytidylyltransferase, gene ispD (Synpcc7942_0681), UniProt Q31QF6, EC 2.7.7.60
  2-C-methyl-D-erythritol 4-phosphate + CTP + H(+) = 4-CDP-2-C-methyl-D-erythritol + diphosphate [RHEA:13429]
  Evidence for the pathway: by sequence model
Step 3 of 6: 4-diphosphocytidyl-2-C-methyl-D-erythritol kinase, gene ispE (Synpcc7942_0310), UniProt Q31RH7, EC 2.7.1.148
  4-CDP-2-C-methyl-D-erythritol + ATP = 4-CDP-2-C-methyl-D-erythritol 2-phosphate + ADP + H(+) [RHEA:18437]
  Evidence for the pathway: by sequence model
Step 4 of 6: 2-C-methyl-D-erythritol 2,4-cyclodiphosphate synthase, gene ispF (Synpcc7942_1170), UniProt Q31P19, EC 4.6.1.12
  4-CDP-2-C-methyl-D-erythritol 2-phosphate = 2-C-methyl-D-erythritol 2,4-cyclic diphosphate + CMP [RHEA:23864]
  Cofactors: a divalent metal cation
  Evidence for the pathway: by sequence model
Step 5 of 6: 4-hydroxy-3-methylbut-2-en-1-yl diphosphate synthase (ferredoxin), gene ispG (Synpcc7942_0713), UniProt Q31QC4, EC 1.17.7.1
  (2E)-4-hydroxy-3-methylbut-2-enyl diphosphate + 2 oxidized [2Fe-2S]-[ferredoxin] + H2O = 2-C-methyl-D-erythritol 2,4-cyclic diphosphate + 2 reduced [2Fe-2S]-[ferredoxin] + H(+) [RHEA:26119]
  Cofactors: [4Fe-4S] cluster
  Function: Converts 2C-methyl-D-erythritol 2,4-cyclodiphosphate (ME-2,4cPP) into 1-hydroxy-2-methyl-2-(E)-butenyl 4-diphosphate.
  Evidence for the pathway: by sequence model
Step 6 of 6: 4-hydroxy-3-methylbut-2-enyl diphosphate reductase, gene ispH (Synpcc7942_0073), UniProt Q31S64, EC 1.17.7.4
  isopentenyl diphosphate + 2 oxidized [2Fe-2S]-[ferredoxin] + H2O = (2E)-4-hydroxy-3-methylbut-2-enyl diphosphate + 2 reduced [2Fe-2S]-[ferredoxin] + 2 H(+) [RHEA:24488]
  dimethylallyl diphosphate + 2 oxidized [2Fe-2S]-[ferredoxin] + H2O = (2E)-4-hydroxy-3-methylbut-2-enyl diphosphate + 2 reduced [2Fe-2S]-[ferredoxin] + 2 H(+) [RHEA:24825]
  Cofactors: [4Fe-4S] cluster
  Evidence for the pathway: by sequence model
